Data on one enzyme class from the literature (BRENDA)

akehara, I.; Fujii, T.; Tanimoto, Y.; Kato, D.I.; Takeo, M.; Negoro, S. Metabolic pathway of 6-aminohexanoate in the nylon oligomer-degrading bacterium Arthrobacter sp. KI72 identification of the enzymes responsible for the conversion of 6-aminohexanoate to adipate (2018), Appl. Microbiol. Biotechnol., 102, 801-814 .
Organisms: Paenarthrobacter ureafaciens, Paenarthrobacter ureafaciens NBRC 14590
Natural substrates and products: 6-aminohexanoate + 2-oxoglutarate -> 6-oxohexanoate + L-glutamate [Paenarthrobacter ureafaciens, Paenarthrobacter ureafaciens NBRC 14590]
Substrates and products: 6-aminohexanoate + glyoxylate -> 6-oxohexanoate + glycine [Paenarthrobacter ureafaciens, Paenarthrobacter ureafaciens NBRC 14590]; 6-aminohexanoate + pyruvate -> 6-oxohexanoate + L-alanine [Paenarthrobacter ureafaciens, Paenarthrobacter ureafaciens NBRC 14590]
Cofactors: pyridoxal 5'-phosphate [Paenarthrobacter ureafaciens]
Function: physiological function (enzyme is a member of the PLP-dependent aminotransferase subgroup III) [Paenarthrobacter ureafaciens]
pH optimum: 7.8 (assay at) [Paenarthrobacter ureafaciens]
Temperature optimum: 30 °C (assay at) [Paenarthrobacter ureafaciens]
Cloning: expresssion in Escherichia coli [Paenarthrobacter ureafaciens]
Application: degradation (strain KI72 grows on a 6-aminohexanoate oligomer, a by-product of nylon-6 manufacturing, as a sole source of carbon and nitrogen) [Paenarthrobacter ureafaciens]; synthesis (a coupled system of NylD1 and adipate semialdehyde dehydrogenase NylE1 allows to quantify the aminotransferase activity and enables the conversion of 6-aminohexaoate to adipate via adipate semialdehyde with a yield of >90%) [Paenarthrobacter ureafaciens]

Palacio, C.M.; Rozeboom, H.J.; Lanfranchi, E.; Meng, Q.; Otzen, M.; Janssen, D.B. Biochemical properties of a Pseudomonas aminotransferase involved in caprolactam metabolism (2019), FEBS J., 286, 4086-4102 .
Organisms: Chromobacterium violaceum, Pseudomonas jessenii, Vibrio fluvialis
Substrates and products: (R)-1-phenylethan-1-amine + pyruvate <=> 1-phenylethan-1-one + L-alanine (17% of the activity with 6-aminohexanoate) [Pseudomonas jessenii]; (S)-1-phenylethan-1-amine + pyruvate <=> 1-phenylethan-1-one + L-alanine [Chromobacterium violaceum, Vibrio fluvialis]; (S)-1-phenylethan-1-amine + pyruvate <=> 1-phenylethan-1-one + L-alanine (100% of the activity with 6-aminohexanoate) [Pseudomonas jessenii]; 1-aminopentane + pyruvate <=> pentanal + L-alanine [Chromobacterium violaceum, Vibrio fluvialis, Pseudomonas jessenii]; 2-phenylethylamine + pyruvate <=> 2-phenylethanal + L-alanine [Chromobacterium violaceum, Vibrio fluvialis, Pseudomonas jessenii]; 3-fluorobenzylamine + pyruvate <=> 3-fluorobenzaldehyde + L-alanine [Chromobacterium violaceum, Vibrio fluvialis, Pseudomonas jessenii]; 3-phenylpropylamine + pyruvate <=> 3-phenylpropanal + L-alanine [Chromobacterium violaceum, Vibrio fluvialis, Pseudomonas jessenii]; 4-aminobutanoate + pyruvate <=> 4-oxobutanoate + L-alanine [Chromobacterium violaceum, Vibrio fluvialis, Pseudomonas jessenii]; 4-phenylbutylamine + pyruvate <=> 4-phenylbutanal + L-alanine [Chromobacterium violaceum, Vibrio fluvialis, Pseudomonas jessenii]; 5-aminopentanoate + pyruvate <=> 5-oxopentanoate + L-alanine [Chromobacterium violaceum, Vibrio fluvialis, Pseudomonas jessenii]; 6-aminohexanoate + pyruvate <=> 6-oxohexanoate + L-alanine [Pseudomonas jessenii]; 6-aminohexanoate + pyruvate <=> 6-oxohexanoate + L-alanine (135% of the activity with (S)-phenylethan-1-amine) [Vibrio fluvialis]; 6-aminohexanoate + pyruvate <=> 6-oxohexanoate + L-alanine (180% of the activity with (S)-phenylethan-1-amine) [Chromobacterium violaceum]; 6-oxohexanoate + L-alanine <=> 6-aminohexanoate + pyruvate [Chromobacterium violaceum, Vibrio fluvialis, Pseudomonas jessenii]; benzylamine + pyruvate <=> benzaldehyde + L-alanine [Chromobacterium violaceum, Vibrio fluvialis, Pseudomonas jessenii]
Cofactors: pyridoxal 5'-phosphate (fold type I pyridoxal 5'-phosphate enzyme) [Chromobacterium violaceum, Vibrio fluvialis, Pseudomonas jessenii]
Inhibitors (-): 6-oxohexanoate (product inhibition) [Chromobacterium violaceum, Pseudomonas jessenii, Vibrio fluvialis]
Ki: 3.3 mM for 6-oxohexanoate (pH 8.0, 30°C) [Chromobacterium violaceum, Pseudomonas jessenii]; 11 mM for 6-oxohexanoate (pH 8.0, 30°C) [Vibrio fluvialis]
KM: 0.06 mM for 6-oxohexanoate (pH 8.0, 30°C) [Pseudomonas jessenii]; 0.56 mM for 4-phenylbutylamine (pH 8.0, 30°C) [Chromobacterium violaceum]; 0.61 mM for benzylamine (pH 8.0, 30°C) [Vibrio fluvialis]; 0.71 mM for 4-phenylbutylamine (pH 8.0, 30°C) [Vibrio fluvialis]; 0.77 mM for 3-Phenylpropylamine (pH 8.0, 30°C) [Vibrio fluvialis]; 0.9 mM for 5-Aminopentanoate (pH 8.0, 30°C) [Pseudomonas jessenii]; 1 mM for benzylamine (pH 8.0, 30°C) [Chromobacterium violaceum]; 1.1 mM for (S)-1-phenylethan-1-amine (pH 8.0, 30°C) [Vibrio fluvialis]; 1.3 mM for (S)-1-phenylethan-1-amine (pH 8.0, 30°C) [Chromobacterium violaceum]; 1.5 mM for 4-phenylbutylamine (pH 8.0, 30°C) [Pseudomonas jessenii]; 1.54 mM for 6-aminohexanoate (pH 8.0, 30°C) [Pseudomonas jessenii]; 1.7 mM for 3-Phenylpropylamine (pH 8.0, 30°C) [Chromobacterium violaceum]; 1.8 mM for benzylamine (pH 8.0, 30°C) [Pseudomonas jessenii]; 2 mM for 6-oxohexanoate (pH 8.0, 30°C) [Vibrio fluvialis]; 2.1 mM for 4-aminobutanoate (pH 8.0, 30°C) [Pseudomonas jessenii]; 2.1 mM for (S)-1-phenylethan-1-amine (pH 8.0, 30°C) [Pseudomonas jessenii]; 2.3 mM for 4-aminobutanoate (pH 8.0, 30°C) [Chromobacterium violaceum]; 2.4 mM for 3-Phenylpropylamine (pH 8.0, 30°C) [Pseudomonas jessenii]; 2.8 mM for 6-oxohexanoate (pH 8.0, 30°C) [Chromobacterium violaceum]; 3.6 mM for 2-Phenylethylamine (pH 8.0, 30°C) [Vibrio fluvialis]; 5 mM for 2-Phenylethylamine (pH 8.0, 30°C) [Chromobacterium violaceum]; 5.7 mM for 1-aminopentane (pH 8.0, 30°C) [Chromobacterium violaceum]; 7.2 mM for 1-aminopentane (pH 8.0, 30°C) [Vibrio fluvialis]; 8.2 mM for 5-Aminopentanoate (pH 8.0, 30°C) [Vibrio fluvialis]; 8.5 mM for 1-aminopentane (pH 8.0, 30°C) [Pseudomonas jessenii]; 8.9 mM for 4-aminobutanoate (pH 8.0, 30°C) [Vibrio fluvialis]; 9.8 mM for 5-Aminopentanoate (pH 8.0, 30°C) [Chromobacterium violaceum]; 10.6 mM for 6-aminohexanoate (pH 8.0, 30°C) [Chromobacterium violaceum]; 71 mM for 6-aminohexanoate (pH 8.0, 30°C) [Vibrio fluvialis]; 81 mM for 2-Phenylethylamine (pH 8.0, 30°C) [Pseudomonas jessenii]
kcat: 0.02 s-1 for 5-Aminopentanoate (pH 8.0, 30°C) [Vibrio fluvialis]; 0.1 s-1 for 4-phenylbutylamine (pH 8.0, 30°C) [Vibrio fluvialis]; 0.13 s-1 for 3-Phenylpropylamine (pH 8.0, 30°C) [Pseudomonas jessenii]; 0.18 s-1 for 1-aminopentane (pH 8.0, 30°C) [Pseudomonas jessenii]; 0.21 s-1 for 5-Aminopentanoate (pH 8.0, 30°C) [Pseudomonas jessenii]; 0.21 s-1 for 3-Phenylpropylamine (pH 8.0, 30°C) [Vibrio fluvialis]; 0.26 s-1 for 4-aminobutanoate (pH 8.0, 30°C) [Pseudomonas jessenii]; 0.3 s-1 for 4-aminobutanoate (pH 8.0, 30°C) [Vibrio fluvialis]; 0.3 s-1 for 2-Phenylethylamine (pH 8.0, 30°C) [Vibrio fluvialis]; 0.3 s-1 for 6-aminohexanoate (pH 8.0, 30°C) [Pseudomonas jessenii]; 0.3 s-1 for 4-phenylbutylamine (pH 8.0, 30°C) [Pseudomonas jessenii]; 0.35 s-1 for 5-Aminopentanoate (pH 8.0, 30°C) [Chromobacterium violaceum]; 0.38 s-1 for 3-Phenylpropylamine (pH 8.0, 30°C) [Chromobacterium violaceum]; 0.43 s-1 for 4-phenylbutylamine (pH 8.0, 30°C) [Chromobacterium violaceum]; 0.55 s-1 for 4-aminobutanoate (pH 8.0, 30°C) [Chromobacterium violaceum]; 0.58 s-1 for 6-aminohexanoate (pH 8.0, 30°C) [Vibrio fluvialis]; 0.6 s-1 for 1-aminopentane (pH 8.0, 30°C) [Vibrio fluvialis]; 0.72 s-1 for 2-Phenylethylamine (pH 8.0, 30°C) [Chromobacterium violaceum]; 0.74 s-1 for benzylamine (pH 8.0, 30°C) [Vibrio fluvialis]; 0.75 s-1 for benzylamine (pH 8.0, 30°C) [Pseudomonas jessenii]; 0.75 s-1 for 2-Phenylethylamine (pH 8.0, 30°C) [Pseudomonas jessenii]; 0.95 s-1 for 6-aminohexanoate (pH 8.0, 30°C) [Chromobacterium violaceum]; 1.1 s-1 for 1-aminopentane (pH 8.0, 30°C) [Chromobacterium violaceum]; 1.1 s-1 for (S)-1-phenylethan-1-amine (pH 8.0, 30°C) [Pseudomonas jessenii]; 1.6 s-1 for benzylamine (pH 8.0, 30°C) [Chromobacterium violaceum]; 1.6 s-1 for (S)-1-phenylethan-1-amine (pH 8.0, 30°C) [Vibrio fluvialis]; 1.8 s-1 for 6-oxohexanoate (pH 8.0, 30°C) [Vibrio fluvialis]; 2.3 s-1 for (S)-1-phenylethan-1-amine (pH 8.0, 30°C) [Chromobacterium violaceum]; 5.4 s-1 for 6-oxohexanoate (pH 8.0, 30°C) [Pseudomonas jessenii]; 11 s-1 for 6-oxohexanoate (pH 8.0, 30°C) [Chromobacterium violaceum]
kcat/KM: 0.003 mM-1 s-1 for 5-Aminopentanoate (pH 8.0, 30°C) [Vibrio fluvialis]; 0.008 mM-1 s-1 for 6-aminohexanoate (pH 8.0, 30°C) [Vibrio fluvialis]; 0.009 mM-1 s-1 for 2-Phenylethylamine (pH 8.0, 30°C) [Pseudomonas jessenii]; 0.02 mM-1 s-1 for 1-aminopentane (pH 8.0, 30°C) [Pseudomonas jessenii]; 0.03 mM-1 s-1 for 4-aminobutanoate (pH 8.0, 30°C) [Vibrio fluvialis]; 0.04 mM-1 s-1 for 5-Aminopentanoate (pH 8.0, 30°C) [Chromobacterium violaceum]; 0.05 mM-1 s-1 for 3-Phenylpropylamine (pH 8.0, 30°C) [Pseudomonas jessenii]; 0.08 mM-1 s-1 for 2-Phenylethylamine (pH 8.0, 30°C) [Vibrio fluvialis]; 0.08 mM-1 s-1 for 1-aminopentane (pH 8.0, 30°C) [Vibrio fluvialis]; 0.09 mM-1 s-1 for 6-aminohexanoate (pH 8.0, 30°C) [Chromobacterium violaceum]; 0.1 mM-1 s-1 for 4-aminobutanoate (pH 8.0, 30°C) [Pseudomonas jessenii]; 0.1 mM-1 s-1 for 4-phenylbutylamine (pH 8.0, 30°C) [Vibrio fluvialis]; 0.2 mM-1 s-1 for 4-aminobutanoate (pH 8.0, 30°C) [Chromobacterium violaceum]; 0.2 mM-1 s-1 for 2-Phenylethylamine (pH 8.0, 30°C) [Chromobacterium violaceum]; 0.2 mM-1 s-1 for 5-Aminopentanoate (pH 8.0, 30°C) [Pseudomonas jessenii]; 0.2 mM-1 s-1 for 6-aminohexanoate (pH 8.0, 30°C) [Pseudomonas jessenii]; 0.2 mM-1 s-1 for 1-aminopentane (pH 8.0, 30°C) [Chromobacterium violaceum]; 0.2 mM-1 s-1 for 3-Phenylpropylamine (pH 8.0, 30°C) [Chromobacterium violaceum]; 0.2 mM-1 s-1 for 4-phenylbutylamine (pH 8.0, 30°C) [Pseudomonas jessenii]; 0.3 mM-1 s-1 for 3-Phenylpropylamine (pH 8.0, 30°C) [Vibrio fluvialis]; 0.4 mM-1 s-1 for benzylamine (pH 8.0, 30°C) [Pseudomonas jessenii]; 0.5 mM-1 s-1 for (S)-1-phenylethan-1-amine (pH 8.0, 30°C) [Pseudomonas jessenii]; 0.8 mM-1 s-1 for 4-phenylbutylamine (pH 8.0, 30°C) [Chromobacterium violaceum]; 0.9 mM-1 s-1 for 6-oxohexanoate (pH 8.0, 30°C) [Vibrio fluvialis]; 1.2 mM-1 s-1 for benzylamine (pH 8.0, 30°C) [Vibrio fluvialis]; 1.5 mM-1 s-1 for (S)-1-phenylethan-1-amine (pH 8.0, 30°C) [Vibrio fluvialis]; 1.6 mM-1 s-1 for benzylamine (pH 8.0, 30°C) [Chromobacterium violaceum]; 1.7 mM-1 s-1 for (S)-1-phenylethan-1-amine (pH 8.0, 30°C) [Chromobacterium violaceum]; 3.8 mM-1 s-1 for 6-oxohexanoate (pH 8.0, 30°C) [Chromobacterium violaceum]; 89 mM-1 s-1 for 6-oxohexanoate (pH 8.0, 30°C) [Pseudomonas jessenii]
Specific activity: 0.9 µmol/min/mg (substrates pyruvate, 6-aminohexanoate, pH 8.0, 30°C) [Pseudomonas jessenii]

Enzyme: EC 2.6.1.116: 6-aminohexanoate aminotransferase.
BRENDA pathways: glutamate and glutamine metabolism
MetaCyc pathways: 4-aminobutanoate degradation IV; nylon-6 oligomer degradation
KEGG pathways: Microbial metabolism in diverse environments
akehara 2018, Names used: NylD1 [Paenarthrobacter ureafaciens]
Palacio 2019, Protein: F2XBU9 (cf. EC 2.6.1.2) [Vibrio fluvialis]
Palacio 2019, Names used: CMK94_18730 [Pseudomonas jessenii]